chloride peroxidase
EC 1.11.1.10
Class: Oxidoreductases > Acting on a peroxide as acceptor > Peroxidases
Systematic name: chloride:hydrogen-peroxide oxidoreductase
Also called: chloroperoxidase; CPO; vanadium haloperoxidase

[Reaction]
RH + chloride + H2O2 = RCl + 2 H2O

[Reactions in KEGG]
Hydrogen peroxide + Alkane + Hydrochloric acid <=> RCl + 2 H2O (R00052)

[Substrates]
RH; chloride; H2O2

[Products]
RCl; H2O

[Comment]
Brings about the chlorination of a range of organic molecules, forming stable C-Cl bonds. Also oxidizes bromide and iodide. Enzymes of this type are either heme-thiolate proteins, or contain vanadate. A secreted enzyme produced by the ascomycetous fungus Caldariomyces fumago (Leptoxyphium fumago) is an example of the heme-thiolate type. It catalyses the production of hypochlorous acid by transferring one oxygen atom from H2O2 to chloride. At a separate site it catalyses the chlorination of activated aliphatic and aromatic substrates, via HClO and derived chlorine species. In the absence of halides, it shows peroxidase (e.g. phenol oxidation) and peroxygenase activities. The latter inserts oxygen from H2O2 into, for example, styrene (side chain epoxidation) and toluene (benzylic hydroxylation), however, these activities are less pronounced than its activity with halides. Has little activity with non-activated substrates such as aromatic rings, ethers or saturated alkanes. The chlorinating peroxidase produced by ascomycetous fungi (e.g. Curvularia inaequalis) is an example of a vanadium chloroperoxidase, and is related to bromide peroxidase (EC 1.11.1.18). It contains vanadate and oxidizes chloride, bromide and iodide into hypohalous acids. In the absence of halides, it peroxygenates organic sulfides and oxidizes ABTS [2,2'-azinobis(3-ethylbenzthiazoline-6-sulfonic acid)] but no phenols.

[Orthologs]
vanadium chloroperoxidase (VCPO, K17990)
non-heme chloroperoxidase (cpo, K00433)

[History]
EC 1.11.1.10 created 1972, modified 2011

[References]
Morris DR and Hager LP. Chloroperoxidase. I. Isolation and properties of the crystalline glycoprotein. J Biol Chem 241:1763-8 (1966) PMID:5949836
Hager LP et al. Chemistry of peroxidase intermediates. Ann N Y Acad Sci 244:80-93 (1975) PMID:1056179
Theiler R et al. Halohydrocarbon synthesis by bromoperoxidase. Science 202:1094-6 (1978) PMID:17777960
Sundaramoorthy M et al. The crystal structure of chloroperoxidase: a heme peroxidase--cytochrome P450 functional hybrid. Structure 3:1367-77 (1995) PMID:8747463
ten Brink HB et al. Enantioselective Sulfoxidation Catalyzed by Vanadium Haloperoxidases. Inorg Chem 37:6780-6784 (1998) PMID:11670813
ten Brink HB et al. Oxidation reactions catalyzed by vanadium chloroperoxidase from Curvularia inaequalis. J Inorg Biochem 80:91-8 (2000) PMID:10885468
Murali Manoj K. Chlorinations catalyzed by chloroperoxidase occur via diffusible intermediate(s)  and the reaction components play multiple roles in the overall process. Biochim Biophys Acta 1764:1325-39 (2006) PMID:16870515
Kuhnel K et al. Crystal structures of chloroperoxidase with its bound substrates and complexed with formate, acetate, and nitrate. J Biol Chem 281:23990-8 (2006) PMID:16790441
Manoj KM and Hager LP. Chloroperoxidase, a janus enzyme. Biochemistry 47:2997-3003 (2008) PMID:18220360
